Candidate Homo sapiens genes, from OCR of the figure and alias matching: SOD1, SOD2, SOD3, HK1, GCK, HK2, HK3, PRKAA1, PRKAA2, PRKAB1, PRKAB2, PRKAG1, PRKAG2, PRKAG3, ATP8A2

Caption: Diagram presenting the hypothesis generated in the present study for the effects and mechanism of midodrine on obesity-induced cataracts. Midodrine can prevent and cure obesity-induced cataracts through the inhibition of the polyol pathway, inflammation, and reactive oxygen species (ROS) and the activation of oxidative glycolysis. Meaning of symbols: A blue arrow indicates activation, blue upward and horizontal lines indicate inhibition, a red upward arrow indicates elevation, and a red X indicates blocking. PPARδ, peroxisome proliferator-activated receptor delta; AMPK, 5´-adenosine monophosphate-activated protein kinase; PGC-1α, peroxisome proliferator-activated receptor gamma coactivator 1-alpha; TCA, tricarboxylic acid cycle; ATP, adenosine 5´-triphosphate.
Paper: Stimulation of Alpha-1-Adrenergic Receptor Ameliorates Obesity-Induced Cataracts by Activating Glycolysis and Inhibiting Cataract-Inducing Factors. Yong-Jik Lee, et al. Endocrinol Metab (Seoul). 2022 Apr;37(2):221-232. PMC9081306, F4
Pathway figure: Stimulation of Alpha-1-Adrenergic Receptor Ameliorates Obesity-Induced Cataracts by Activating Glycolysis and Inhibiting Cataract-Inducing Factors
